Regulator: APLF (aprataxin and PNKP like factor)
Species: Homo sapiens
Database: CollecTRI2
Regulator class: candidate transcription cofactor
Content: signed links from curated resources and from text mining of abstracts (ExTRI2); counts in brackets are statements of an increase or a decrease

Repressed targets (4):
- CDH1 (cadherin 1): ExTRI2 (0 up, 4 down); PMID 33277378, 27875275, 29580241
- CDX2 (caudal type homeobox 2): ExTRI2; PMID 33277378
- SNAI2 (snail family transcriptional repressor 2): ExTRI2; PMID 33277378
- TEAD4 (TEA domain transcription factor 4): ExTRI2; PMID 33277378

Targets with no sign in the literature, given a negative sign by the database's default rules (2):
- KLF4 (KLF transcription factor 4): ExTRI2; PMID 27875275
- NANOG (Nanog homeobox): ExTRI2; PMID 27875275
